REG4 (Homo sapiens): relations recorded in Comparative Toxicogenomics Database
Pathway Commons computed the links between genes from records about chemicals. Many just mean that two genes share a chemical or a treatment in the cited papers.

REG4 is affected by Arsenic [PMID 25304211]; CGP 52608 [PMID 28238834]; Copper [PMID 20971185]; benzo[a]pyrene [PMID 27901495]; entinostat [PMID 27188386]; fonofos [PMID 22847954]; hydrogen peroxide [PMID 20044591]; parathion [PMID 22847954]; perfluorohexanesulfonic acid [PMID 25812627]; perfluorononanoic acid [PMID 25812627]; perfluorooctanoic acid [PMID 25812627]; propanal [PMID 26079696]; terbufos [PMID 22847954].
REG4 is in a complex with RORA.